Isopentenyl diphosphate biosynthesis via DXP pathway in Escherichia coli (strain 55989 / EAEC)

Class: Isoprenoid biosynthesis

Sub-pathway: isopentenyl diphosphate from 1-deoxy-D-xylulose 5-phosphate
Step 2 of 6: 2-C-methyl-D-erythritol 4-phosphate cytidylyltransferase, gene ispD (EC55989_3019), UniProt B7LEG5, EC 2.7.7.60
  2-C-methyl-D-erythritol 4-phosphate + CTP + H(+) = 4-CDP-2-C-methyl-D-erythritol + diphosphate [RHEA:13429]
  Function: Catalyzes the formation of 4-diphosphocytidyl-2-C-methyl-D-erythritol from CTP and 2-C-methyl-D-erythritol 4-phosphate (MEP).
  Evidence for the pathway: by sequence model
Step 3 of 6: 4-diphosphocytidyl-2-C-methyl-D-erythritol kinase, gene ispE (EC55989_1304), UniProt B7LGW9, EC 2.7.1.148
  4-CDP-2-C-methyl-D-erythritol + ATP = 4-CDP-2-C-methyl-D-erythritol 2-phosphate + ADP + H(+) [RHEA:18437]
  Evidence for the pathway: by sequence model
Step 4 of 6: 2-C-methyl-D-erythritol 2,4-cyclodiphosphate synthase, gene ispF (EC55989_3018), UniProt B7LEG4, EC 4.6.1.12
  4-CDP-2-C-methyl-D-erythritol 2-phosphate = 2-C-methyl-D-erythritol 2,4-cyclic diphosphate + CMP [RHEA:23864]
  Cofactors: a divalent metal cation
  Function: Involved in the biosynthesis of isopentenyl diphosphate (IPP) and dimethylallyl diphosphate (DMAPP), two major building blocks of isoprenoid compounds. Catalyzes the conversion of 4-diphosphocytidyl-2-C-methyl-D-erythritol 2-phosphate (CDP-ME2P) to 2-C-methyl-D-erythritol 2,4-cyclodiphosphate (ME-CPP) with a corresponding release of cytidine 5-monophosphate (CMP).
  Evidence for the pathway: by sequence model
Step 5 of 6: 4-hydroxy-3-methylbut-2-en-1-yl diphosphate synthase (flavodoxin), gene ispG (EC55989_2800), UniProt B7LDA7, EC 1.17.7.3
  (2E)-4-hydroxy-3-methylbut-2-enyl diphosphate + oxidized [flavodoxin] + H2O + 2 H(+) = 2-C-methyl-D-erythritol 2,4-cyclic diphosphate + reduced [flavodoxin] [RHEA:43604]
  Cofactors: [4Fe-4S] cluster
  Function: Converts 2C-methyl-D-erythritol 2,4-cyclodiphosphate (ME-2,4cPP) into 1-hydroxy-2-methyl-2-(E)-butenyl 4-diphosphate.
  Evidence for the pathway: by sequence model
Step 6 of 6: 4-hydroxy-3-methylbut-2-enyl diphosphate reductase, gene ispH (EC55989_0028), UniProt B7L4F1, EC 1.17.7.4
  isopentenyl diphosphate + 2 oxidized [2Fe-2S]-[ferredoxin] + H2O = (2E)-4-hydroxy-3-methylbut-2-enyl diphosphate + 2 reduced [2Fe-2S]-[ferredoxin] + 2 H(+) [RHEA:24488]
  dimethylallyl diphosphate + 2 oxidized [2Fe-2S]-[ferredoxin] + H2O = (2E)-4-hydroxy-3-methylbut-2-enyl diphosphate + 2 reduced [2Fe-2S]-[ferredoxin] + 2 H(+) [RHEA:24825]
  Cofactors: [4Fe-4S] cluster
  Evidence for the pathway: by sequence model
